dehydrogenase/reductase SDR family member 13
KEGG ortholog K11169
Symbol: DHRS13
EC: 1.1.-.-

Functional classification
* KEGG Orthology (KO) > Not Included in Pathway or Brite > Unclassified: metabolism > Enzymes with EC numbers

Genes in model organisms
* Homo sapiens (human): DHRS13
* Mus musculus (house mouse): Dhrs13
* Rattus norvegicus (rat): Dhrs13
* Danio rerio (zebrafish): dhrs13l1, dhrs13b.1, dhrs13a.2, dhrs13a.1, dhrs13a.3

References
* Persson B et al. The SDR (short-chain dehydrogenase/reductase and related enzymes) nomenclature initiative. Chem Biol Interact 178:94-8 (2009) doi:10.1016/j.cbi.2008.10.040
